Reaction: citrate + 2 N-(3-aminopropyl)-N-hydroxyacetamide + 3 H(+) = schizokinen + 2 H2O
Mass and charge balanced.

The same reaction in each source database:
- ModelSEED: Citrate + 2 N4-acetyl-N4-hydroxy-1-aminopropane = 2 H2O + rhizobactin 1021 core

Names: RXN-684.c

Source identifiers: ModelSEED rxn24205
MetaNetX MNXR176925
